Organism: Homo sapiens

Ligands in cell-cell communication lists:
1. IAPP (Islet amyloid polypeptide): listed by CellChatDB v2, CellPhoneDB v5, OmniPath ligrecextra; IAPP signalling; secreted signaling; Signaling by Amylin; ligand-receptor; PMID 28149534
2. ADM (Pro-adrenomedullin): listed by CellChatDB v2; ADM signalling; secreted signaling; PMID 33462236
3. CALCA (Calcitonin gene-related peptide 1): listed by CellChatDB v2; CALC signalling; secreted signaling; PMID 30741933, 18599553
4. CALCB (Calcitonin gene-related peptide 2): listed by CellChatDB v2; CALC signalling; secreted signaling; PMID 30741933, 18599553

Receptor: CALCR+RAMP1